The preparation schematic of IR780-TiS2/RV, which was used as a NIR-triggered drug delivery system for tumor chemotherapy mediated by intrinsic apoptosis pathway
PMC6588667
